Gamma-tubulin small complex
Organism: Drosophila melanogaster
Complex Portal accession: CPX-2776

Required for the nucleation of microtubules, the process in which several tubulin molecules interact to form a microtubule seed. Essential at each developmental stage.

Properties: Appears to be a tetramer composed of two molecules of γ-tubulin and one molecule each of two other gamma ring proteins (Grips).

Gene Ontology: gamma-tubulin small complex (GO:0008275); centrosome (GO:0005813); microtubule nucleation (GO:0007020)

Components:
- gammaTub23C (Tubulin gamma-1 chain, UniProt P23257)
- gammaTub37C (Tubulin gamma-2 chain, UniProt P42271)
- Grip84 (Gamma-tubulin complex component 2 homolog, UniProt Q9XYP7)
- Grip91 (Gamma-tubulin complex component 3, UniProt Q9XYP8)

Evidence: biological system reconstruction evidence based on inference from background scientific knowledge used in manual assertion (ECO:0005547)
References: PMID 10037793, PMID 12631720, PMID 18003974